Data on one enzyme class from the literature (BRENDA)
Reaction: 4-carboxy-2-hydroxymuconate semialdehyde hemiacetal + NADP+ = 2-oxo-2H-pyran-4,6-dicarboxylate + NADPH + H+

Maruyama, K. Interaction of 4-carboxy-2-hydroxymuconate-6-semialdehyde dehydrogenase with Reactive Blue 2 and related dyes (1988), J. Biochem., 103, 714-721.
Organisms: Pseudomonas straminea
Reaction and mechanism: 4-carboxy-2-hydroxymuconate semialdehyde hemiacetal + NADP+ = 2-oxo-2H-pyran-4,6-dicarboxylate + NADPH + H+ (ordered bi-bi mechanism)
Substrates and products: 4-carboxy-2-hydroxy-cis,cis-muconate 6-semialdehyde + NADP+ -> 4-carboxy-2-hydroxy-cis,cis-muconate + NADPH (product: following intramolecular dehydrogenation to the lactone 2-pyrone-4,6-dicarboxylic acid); interaction with Blue Dextran-2000 and related dyes
Cofactors: NADP+
Activators (+): Lubrol (the enzyme activity increases in a sigmoidal manner with increasing concentrations, minimum concentration necessary for the increase of enzyme activity is higher than 0.05 mM, effectively eliminates the dye inhibition)
Inhibitors (-): 2-pyrone-4,6-dicarboxylic acid (non-competitive inhibition with respect to 4-carboxy-2-hydroxy-cis,cis-muconate 6-semialdehyde); Blue dextran (competitive inhibitor with respect to NADP+); methoxy Reactive Blue 2 (inhibits the enzyme non-competitively with respect to 4-carboxy-2-hydroxy-cis,cis-muconate 6-semialdehyde and competitively with respect to NADP+); NADH (competitive inhibition with respect to NAD+, non-competitive inhibition with respect to 4-carboxy-2-hydroxy-cis,cis-muconate 6-semialdehyde); NADPH (competitive inhibition with respect to NADP, non-competitive inhibition with respect to 4-carboxy-2-hydroxy-cis,cis-muconate 6-semialdehyde); Reactive blue 2 (inhibits the enzyme non-competitively with respect to 4-carboxy-2-hydroxy-cis,cis-muconate 6-semialdehyde and competitively with respect to NADP+); Reactive Blue 4 (inhibits the enzyme non-competitively with respect to 4-carboxy-2-hydroxy-cis,cis-muconate 6-semialdehyde and competitively with respect to NADP+)
Ki: 0.00006 mM for Blue dextran; 0.0002 mM for Reactive blue 2 (coenzyme NADP+, similar value with coenzyme NAD+); 0.0002 mM for methoxy Reactive Blue 2 (coenzyme NADP+, similar value with coenzyme NAD+); 0.0045 mM for Reactive Blue 4 (coenzyme NADP+, similar value with coenzyme NAD+); 0.072 mM for Reactive blue 2
Subunits: dimer

Maruyama, K. Isolation and identification of the reaction product of alpha-hydroxy-gamma-carboxymuconic epsilon-semialdehyde dehydrogenase (1979), J. Biochem., 86, 1671-1677.
Organisms: Pseudomonas straminea
Natural substrates and products: 2-pyrone-4,6-dicarboxylic acid may be a metabolic intermediate in the bacterial metabolism of protocatechuic acid
Substrates and products: 4-carboxy-2-hydroxy-cis,cis-muconate 6-semialdehyde + NADP+ -> 4-carboxy-2-hydroxy-cis,cis-muconate + NADPH (product: following intramolecular dehydrogenation to the lactone 2-pyrone-4,6-dicarboxylic acid); 4-carboxy-2-hydroxy-cis,cis-muconate 6-semialdehyde + NADP+ -> 4-carboxy-2-hydroxy-cis,cis-muconate + NADPH (product: it is not clear whether the lactonization occurs enzymatically or nonenzymatically)
Cofactors: NADP+

Maruyama, K.; Ariga, N.; Tsuda, M.; Deguchi, K. Purification and properties of alpha-hydroxy-gamma-carboxymuconic epsilon-semialdehyde dehydrogenase (1978), J. Biochem., 83, 1125-1134.
Organisms: Pseudomonas straminea
Substrates and products: 4-carboxy-2-hydroxy-cis,cis-muconate 6-semialdehyde + NAD+ -> 4-carboxy-2-hydroxy-cis,cis-muconate + NADH; 4-carboxy-2-hydroxy-cis,cis-muconate 6-semialdehyde + NADP+ -> 4-carboxy-2-hydroxy-cis,cis-muconate + NADPH (or NAD+); not: unsubstituted aliphatic or aromatic aldehydes
Cofactors: NAD+ (can replace NADP+, but with lower affinity); NADP+
Inhibitors (-): HgCl2; Monoiodoacetic acid (weaker inhibitor than p-chloromercuribenzoate or HgCl2); not: various metal ions, metal chelating reagents, reducing reagents; N-ethylmaleimide (weaker inhibitor than p-chloromercuribenzoate or HgCl2); p-chloromercuribenzoate
KM: 0.0175 mM for NADP+; 0.02 mM for 4-carboxy-2-hydroxy-cis,cis-muconate 6-semialdehyde (in the presence of 0.110 mM NADP+); 0.056 mM for 4-carboxy-2-hydroxy-cis,cis-muconate 6-semialdehyde (in the presence of 0.110 mM NAD+); 0.284 mM for NAD+
Specific activity: 0.413 µmol/min/mg
Subunits: dimer (2 * 35000, SDS-PAGE)
Molecular weight: 35000 Da (2 * 35000, SDS-PAGE); 67000 Da (gel filtration)
pH optimum: 7-8
pH range: 5.5-9.3 (at pH 5.5 and 9.3: about 50% of activity maximum)
Temperature optimum: 24 °C (assay at)
pH stability: 6.5-7 (highest stability)
Thermal stability: 42 °C (10 min, pH 7.0, 50% loss of activity)
Storage: -20°C, for at least 4 months
Purification: using gel filtration on Sephadex G-200

Masai, E.; Momose, K.; Hara, H.; Nisihikawa, S.; Katayama, Y.; Fukuda, M. Genetic and biochemical characterization of 4-carboxy-2-hydroxymuconate-6-semialdehyde dehydrogenase and its role in the protocatechuate 4,5-cleavage pathway in Sphingomonas paucimobilis SYK-6 (2000), J. Bacteriol., 182, 6651-6658.
Organisms: Sphingomonas paucimobilis, Sphingomonas paucimobilis SYK6
Substrates and products: 4-carboxy-2-hydroxy-cis,cis-muconate 6-semialdehyde + NAD+ -> 4-carboxy-2-hydroxy-cis,cis-muconate + NADH [Sphingomonas paucimobilis, Sphingomonas paucimobilis SYK6]; 4-carboxy-2-hydroxy-cis,cis-muconate 6-semialdehyde + NADP+ -> 4-carboxy-2-hydroxy-cis,cis-muconate + NADPH (product: following intramolecular dehydrogenation to the lactone 2-pyrone-4,6-dicarboxylic acid) [Sphingomonas paucimobilis, Sphingomonas paucimobilis SYK6]
Cofactors: NAD+ (can replace NADP+, but with lower affinity) [Sphingomonas paucimobilis]; NADP+ [Sphingomonas paucimobilis]
Inhibitors (-): 5,5'-dithiobis(2-nitrobenzoate) (1 h at 0.1 mM inhibits 98% of enzyme activity) [Sphingomonas paucimobilis]; HgCl2 (1 h at 0.01 mM inhibits 83% of enzyme activity) [Sphingomonas paucimobilis]; p-chloromercuribenzoate (1 h at 0.01 mM inhibits 78% of enzyme activity) [Sphingomonas paucimobilis]
KM: 0.0206 mM for 4-carboxy-2-hydroxy-cis,cis-muconate 6-semialdehyde (in the presence of NAD+) [Sphingomonas paucimobilis]; 0.0246 mM for NADP+ [Sphingomonas paucimobilis]; 0.026 mM for 4-carboxy-2-hydroxy-cis,cis-muconate 6-semialdehyde (in the presence of NADP+) [Sphingomonas paucimobilis]; 0.252 mM for NAD+ [Sphingomonas paucimobilis]
Specific activity: 360 µmol/min/mg (after purification from the cell extract of Escherichia coli) [Sphingomonas paucimobilis]
Subunits: dimer (1 * 34590, amino acid sequence) [Sphingomonas paucimobilis]
Molecular weight: 34590 Da (1 * 34590, amino acid sequence) [Sphingomonas paucimobilis]; 67000 Da (gel filtration) [Sphingomonas paucimobilis]
pH optimum: 8 [Sphingomonas paucimobilis]
Temperature optimum: 25 °C [Sphingomonas paucimobilis]
Cloning: 4-carboxy-2-hydroxymuconate-6-semialdehyde dehydrogenase gene ligC expressed in Escherichia coli [Sphingomonas paucimobilis]
Purification: from the cell extract of Escherichia coli, using POROS polyethyleneimine anion-exchange chromatography, POROS quaternized PI anion-exchange chromatography and POROS phenylether hydrophobic-interaction chromatography [Sphingomonas paucimobilis]

Maruyama, K.; Shibayama, T.; Ichikawa, A.; Sakou, Y.; Yamada, S.; Sugisaki, H. Cloning and characterization of the genes encoding enzymes for the protocatechuate meta-degradation pathway of Pseudomonas ochraceae NGJ1 (2004), Biosci. Biotechnol. Biochem., 68, 1434-1441.
Organisms: Pseudomonas straminea, Pseudomonas straminea NGJ1
Substrates and products: 4-carboxy-2-hydroxy-cis,cis-muconate 6-semialdehyde + NAD+ -> 4-carboxy-2-hydroxy-cis,cis-muconate + NADH (NAD+ is less effective than NADP+) [Pseudomonas straminea, Pseudomonas straminea NGJ1]; 4-carboxy-2-hydroxy-cis,cis-muconate 6-semialdehyde + NADP+ -> 4-carboxy-2-hydroxy-cis,cis-muconate + NADPH (NAD+ is less effective than NADP+) [Pseudomonas straminea, Pseudomonas straminea NGJ1]
Cofactors: NADP+ [Pseudomonas straminea]
KM: 0.0061 mM for NADP+ (25°C) [Pseudomonas straminea]; 0.075 mM for 4-carboxy-2-hydroxy-cis,cis-muconate 6-semialdehyde (25°C) [Pseudomonas straminea]; 0.314 mM for NADP+ (25°C) [Pseudomonas straminea]
Specific activity: 549 µmol/min/mg (25°C) [Pseudomonas straminea]
Subunits: dimer (2 * 35000, SDS-PAGE) [Pseudomonas straminea]
Molecular weight: 35000 Da (2 * 35000, SDS-PAGE) [Pseudomonas straminea]; 67000 Da (gel filtration) [Pseudomonas straminea]
Purification: recombinant enzyme expressed in Escherichia coli [Pseudomonas straminea]

Otsuka, Y.; Nakamura, M.; Shigehara, K.; Sugimura, K.; Masai, E.; Ohara, S.; Katayama, Y. Efficient production of 2-pyrone 4,6-dicarboxylic acid as a novel polymer-based material from protocatechuate by microbial function (2006), Appl. Microbiol. Biotechnol., 71, 608-614.
Organisms: Sphingomonas paucimobilis, Sphingomonas paucimobilis SYK-6
Natural substrates and products: 4-carboxy-2-hydroxy-cis,cis-muconate 6-semialdehyde + NADP+ + H2O -> 4-carboxy-2-hydroxy-cis,cis-muconate + NADPH + 2 H+ [Sphingomonas paucimobilis, Sphingomonas paucimobilis SYK-6]
Substrates and products: 4-carboxy-2-hydroxymuconate semialdehyde + NADP+ -> 2-pyrone-4,6-dicarboxylic acid + NADPH + H2O [Sphingomonas paucimobilis, Sphingomonas paucimobilis SYK-6]; protocatechuate + NADP+ + H2O -> 2-pyrone-4,6-dicarboxylic acid + NADPH + H+ [Sphingomonas paucimobilis, Sphingomonas paucimobilis SYK-6]
Cofactors: NADP+ [Sphingomonas paucimobilis]
Source tissue: cell culture [Sphingomonas paucimobilis]
pH optimum: 6.5 (fermenter condition for production of 2-pyrone-4,6-dicarboxylic acid, PDC) [Sphingomonas paucimobilis]
Cloning: coexpression with protocatechuate 4,5-dioxygenase in Pseudomonas putida PpY1100 [Sphingomonas paucimobilis]; into the pKT230MC vector for expression in Pseudomonas putida PpY1100 and into pUC119 for DNA amplification in Escherichia coli DH5alpha [Sphingomonas paucimobilis]
Application: biotechnology (production of 2-pyrone-4,6-dicarboxylic acid from protocatechuate as a precursor for biopolymers) [Sphingomonas paucimobilis]; industry (the authors focus on the metabolic intermediate 2-pyrone-4,6-dicarboxylic acid as a potential raw material for novel, bio-based polymers) [Sphingomonas paucimobilis]

Lin, C.Y.; Vuu, K.M.; Amer, B.; Shih, P.M.; Baidoo, E.E.K.; Scheller, H.V.; Eudes, A. In-planta production of the biodegradable polyester precursor 2-pyrone-4,6-dicarboxylic acid (PDC) stacking reduced biomass recalcitrance with value-added co-product (2021), Metab. Eng., 66, 148-156 .
Organisms: Comamonas testosteroni
Natural substrates and products: 4-carboxy-2-hydroxymuconate semialdehyde hemiacetal + NADP+ -> 2-oxo-2H-pyran-4,6-dicarboxylate + NADPH + H+
Cofactors: NADP+
Variants: in tobacco leaves, transient expression of bacterial feedback-resistant 3-deoxy-D-arabinoheptulosonate 7-phosphate synthase (AroG) and 3-dehydroshikimate dehydratase (QsuB) produces high titers of protocatechuate (PCA), which is in turn efficiently converted into 2-pyrone-4,6-dicarboxylic acid (PDC) upon co-expression of PCA 4,5-dioxygenase (PmdAB) and 4-carboxy-2-hydroxymuconate-6-semialdehyde dehydrogenase (PmdC) derived from Comamonas testosteroni. Stable expression of AroG in Arabidopsis thaliana in a genetic background containing the QsuB gene enhances PCA content in plant biomass, presumably via an increase of the carbon flux through the shikimate pathway. Introducing AroG and the PDC biosynthetic genes (PmdA, PmdB, and PmdC) into the Arabidopsis QsuB background, or introducing the five genes (AroG, QsuB, PmdA, PmdB, and PmdC) stacked on a single construct into wild-type plants, results in PDC titers of about 1% and about 3% dry weight in plant biomass, respectively. Consistent with previous studies of plants expressing QsuB, all PDC producing lines show strong reduction in lignin content in stems. This low lignin trait is accompanied with improvements of biomass saccharification efficiency due to reduced cell wall recalcitrance to enzymatic degradation. Importantly, most transgenic lines show no reduction in biomass yields
Cloning: gene pmdC, transient recombinant expression of the enzyme in Nicotiana benthamiana, coexpression with PmdA and, PmdB from Comamonas testosteroni, stable expression of enzymes PmdA, PmdB, and PmdC from Comamonas testosteroni in Arabidopsis thaliana, coexpression with 3-dehydroshikimate dehydratase (QsuB). The metabolic pathway is implemented in the Arabidopsis thaliana ecotype Columbia plastids to produce 2-pyrone-4,6-dicarboxylic acid (PDC), overview
Application: biotechnology (engineering plants with the proposed de-novo PDC pathway provides an avenue to enrich biomass with a value-added co-product while simultaneously improving biomass quality for the supply of fermentable sugars. Implementing this strategy into bioenergy crops has the potential to support existing microbial fermentation approaches that exploit lignocellulosic biomass feedstocks for PDC production)

Enzyme: EC 1.1.1.312: 2-hydroxy-4-carboxymuconate semialdehyde hemiacetal dehydrogenase.
Class: Oxidoreductases > Acting on the CH-OH group of donors > With NAD+ or NADP+ as acceptor
Synonyms: 2-hydroxy-4-carboxymuconate 6-semialdehyde dehydrogenase, 2-hydroxy-4-carboxymuconate-6-semialdehyde dehydrogenase, 4-carboxy-2-hydroxy-cis,cis-muconate-6-semialdehyde:NADP+ oxidoreductase, 4-carboxy-2-hydroxymuconate-6-semialdehyde dehydrogenase, alpha-hydroxy-gamma-carboxymuconic epsilon-semialdehyde dehydrogenase, CHMS dehydrogenase, CHMS hydrolase, dehydrogenase, 2-hydroxy-4-carboxymuconate 6-semialdehyde, EC 1.2.1.45, PmdC
KEGG pathways: Aminobenzoate degradation; Benzoate degradation; Microbial metabolism in diverse environments; Tyrosine metabolism
MetaCyc pathways: 4-hydroxyphenylacetate degradation; protocatechuate degradation I (meta-cleavage pathway)
BRENDA pathways: 4-hydroxyphenylacetate degradation
Masai 2000, Protein: SYK6 [Sphingomonas paucimobilis, Sphingomonas paucimobilis SYK6]
Maruyama 2004, Protein: NGJ1 [Pseudomonas straminea, Pseudomonas straminea NGJ1]
Otsuka 2006, Protein: SYK-6 [Sphingomonas paucimobilis, Sphingomonas paucimobilis SYK-6]
Otsuka 2006, Names used: 2-hydroxy-4-carboxymuconate-6-semialdehyde dehydrogenase [Sphingomonas paucimobilis]; 4-carboxy-2-hydroxymuconate-6-semialdehyde dehydrogenase [Sphingomonas paucimobilis]; CHMS dehydrogenase [Sphingomonas paucimobilis]; CHMS hydrolase [Sphingomonas paucimobilis]
Lin 2021, Protein: Q93PS4
Lin 2021, Names used: 4-carboxy-2-hydroxymuconate-6-semialdehyde dehydrogenase; PmdC